Jasmonate biosynthetic pathway
12-Oxo-Phytodienoic Acid Triggers Expression of a Distinct Set of Genes and Plays a Role in Wound-Induced Gene Expression in Arabidopsis. Nozomi Taki, et al. Plant Physiol. 2005 Nov;139(3):1268-1283. PMC1283764, F1
